PpGpp biosynthesis in Vibrio parahaemolyticus serotype O3:K6 (strain RIMD 2210633)

Class: Purine metabolism

Sub-pathway: ppGpp from GTP
Step 2 of 2: Guanosine-5'-triphosphate,3'-diphosphate pyrophosphatase, gene gppA (VP3003), UniProt Q87KH4, EC 3.6.1.40
  guanosine 3'-diphosphate 5'-triphosphate + H2O = guanosine 3',5'-bis(diphosphate) + phosphate + H(+) [RHEA:13073]
  Evidence for the pathway: by sequence model
